OptFlux repository model iNL895: genome-scale metabolic model of Yarrowia lipolytica
This SBML representation of the Yarrowia lipolytica metabolic network is made available under the Creative Commons Attribution-Share Alike 3.0 Unported Licence (see www.creativecommons.org).

The model has 2002 reactions, 1847 metabolites and 899 genes. Metabolites by compartment: cytoplasm 625, mitochondrion 312, endoplasmic reticulum 208, extracellular 174, boundary 172, lipid particle 95, peroxisome 77, Golgi 50, nucleus 49, cell envelope 47, vacuole 34, vacuolar membrane 3, endoplasmic reticulum membrane 1.
The model file names no subsystems; reactions are grouped by the subsystem or pathway that their identifiers have in BiGG, VMH, KEGG or MetaCyc, so a group may be only a fragment of its pathway.

Subsystems (reactions, genes):
- Reactions with no subsystem: 1296, 631
- Transport: 520, 286
- Exchange and demand reactions: 186, 0

Biomass reaction biomass production: 1.1358 (1->3)-beta-D-glucan + 0.051 AMP + 59.276 ATP + 0.05 CMP + 0.003587 dAMP + 0.002432 dCMP + 0.002432 dGMP + 0.003587 dTMP + 0.32518 L-glycine + 0.51852 glycogen + 0.051 GMP + lipid + 0.82099 mannan + 0.02 sulphate + 0.067 UMP + 0.0009 riboflavin + 1e-06 (1->6)-beta-D-glucan + 0.04288 Cys-tRNA(Cys) + 0.268 Glu-tRNA(Glu) + 0.25371 Ser-tRNA(Ser) + 0.075041 His-tRNA(His) + 0.25014 Leu-tRNA(Leu) + 0.35734 Ala-tRNA(Ala) + 0.268 Gln-tRNA(Gln) + 0.028 Trp-tRNA(Trp) + 0.17152 Asp-tRNA(Asp) + 0.19653 Thr-tRNA(Thr) + 0.12864 Pro-tRNA(Pro) + 0.17152 Asn-tRNA(Asn) + 0.050027 Met-tRNA(Met) + 0.096481 Tyr-tRNA(Tyr) + 0.25728 Val-tRNA(Val) + 0.11435 Phe-tRNA(Phe) + 0.13579 Arg-tRNA(Arg) + 0.23942 Lys-tRNA(Lys) + 0.17152 Ile-tRNA(Ile) + 1e-06 Gly-tRNA(Gly) => 59.276 ADP + biomass + 59.305 phosphate + 0.04288 tRNA(Cys), cytoplasmic + 0.268 tRNA(Glu), cytoplasmic + 0.25371 tRNA(Ser), cytoplasmic + 0.075041 tRNA(His), cytoplasmic + 0.25014 tRNA(Leu), cytoplasmic + 0.35734 tRNA(Ala), cytoplasmic + 0.268 tRNA(Gln), cytoplasmic + 0.028 tRNA(Trp), cytoplasmic + 0.17152 tRNA(Asp), cytoplasmic + 0.19653 tRNA(Thr), cytoplasmic + 0.12864 tRNA(Pro), cytoplasmic + 0.17152 tRNA(Asn), cytoplasmic + 0.050027 tRNA(Met), cytoplasmic + 0.096481 tRNA(Tyr), cytoplasmic + 0.25728 tRNA(Val), cytoplasmic + 0.11435 tRNA(Phe), cytoplasmic + 0.13579 tRNA(Arg), cytoplasmic + 0.23942 tRNA(Lys), cytoplasmic + 0.17152 tRNA(Ile), cytoplasmic + 1e-06 tRNA(Gly), cytoplasmic